Pathway: CTP biosynthesis via de novo pathway
Organism: Staphylococcus aureus (strain Newman)

Class: Pyrimidine metabolism

Sub-pathway: UDP from UMP (UMPK route)
Step 1 of 1: Uridylate kinase, gene pyrH (NWMN_1168), UniProt A6QGF8, EC 2.7.4.22
  UMP + ATP = UDP + ADP [RHEA:24400]
  Regulation: Allosterically activated by GTP. Inhibited by UTP.
  Location: Cytoplasm
  Evidence for the pathway: by sequence model

Sub-pathway: CTP from UDP
Step 2 of 2: CTP synthase, gene pyrG (NWMN_2031), UniProt A6QIX1, EC 6.3.4.2
  UTP + L-glutamine + ATP + H2O = CTP + L-glutamate + ADP + phosphate + 2 H(+) [RHEA:26426]
  L-glutamine + H2O = L-glutamate + NH4(+) [RHEA:15889]
  UTP + NH4(+) + ATP = CTP + ADP + phosphate + 2 H(+) [RHEA:16597]
  Regulation: Allosterically activated by GTP, when glutamine is the substrate; GTP has no effect on the reaction when ammonia is the substrate. The allosteric effector GTP functions by stabilizing the protein conformation that binds the tetrahedral intermediate(s) formed during glutamine hydrolysis. Inhibited by the product CTP, via allosteric rather than competitive inhibition.
  Function: Catalyzes the ATP-dependent amination of UTP to CTP with either L-glutamine or ammonia as the source of nitrogen. Regulates intracellular CTP levels through interactions with the four ribonucleotide triphosphates.
  Evidence for the pathway: by sequence model
